EC 2.4.1.226: N-acetylgalactosaminyl-proteoglycan 3-beta-glucuronosyltransferase

Other names: chondroitin glucuronyltransferase II
Class: Transferases (EC 2.-.-.-) > Glycosyltransferases (EC 2.4.-.-) > Hexosyltransferases (EC 2.4.1.-)
Reaction catalysed:
- 3-O-(beta-D-GalNAc-(1->4)-beta-D-GlcA-(1->3)-beta-D-Gal-(1->3)-beta-D-Gal-(1->4)-beta-D-Xyl)-L-seryl-[protein] + UDP-alpha-D-glucuronate = 3-O-(beta-D-GlcA-(1->3)-beta-D-GalNAc-(1->4)-beta-D-GlcA-(1->3)-beta-D-Gal-(1->3)-beta-D-Gal-(1->4)-beta-D-Xyl)-L-seryl-[protein] + UDP + H(+)
- 3-O-{[beta-D-GalNAc-(1->4)-beta-D-GlcA-(1->3)](n)-beta-D-GalNAc-(1->4)-beta-D-GlcA-(1->3)-beta-D-Gal-(1->3)-beta-D-Gal-(1->4)-beta-D-Xyl}-L-seryl-[protein] + UDP-alpha-D-glucuronate = 3-O-{beta-D-GlcA-(1->3)-[beta-D-GalNAc-(1->4)-beta-D-GlcA-(1->3)](n)-beta-D-GalNAc-(1->4)-beta-D-GlcA-(1->3)-beta-D-Gal-(1->3)-beta-D-Gal-(1->4)-beta-D-Xyl}-L-seryl-[protein] + UDP + H(+)
Rhea reactions: 3-O-(beta-D-GalNAc-(1->4)-beta-D-GlcA-(1->3)-beta-D-Gal-(1->3)-beta-D-Gal-(1->4)-beta-D-Xyl)-L-seryl-[protein] + UDP-alpha-D-glucuronate = 3-O-(beta-D-GlcA-(1->3)-beta-D-GalNAc-(1->4)-beta-D-GlcA-(1->3)-beta-D-Gal-(1->3)-beta-D-Gal-(1->4)-beta-D-Xyl)-L-seryl-[protein] + UDP + H(+) (RHEA:23428); 3-O-{[beta-D-GalNAc-(1->4)-beta-D-GlcA-(1->3)](n)-beta-D-GalNAc-(1->4)-beta-D-GlcA-(1->3)-beta-D-Gal-(1->3)-beta-D-Gal-(1->4)-beta-D-Xyl}-L-seryl-[protein] + UDP-alpha-D-glucuronate = 3-O-{beta-D-GlcA-(1->3)-[beta-D-GalNAc-(1->4)-beta-D-GlcA-(1->3)](n)-beta-D-GalNAc-(1->4)-beta-D-GlcA-(1->3)-beta-D-Gal-(1->3)-beta-D-Gal-(1->4)-beta-D-Xyl}-L-seryl-[protein] + UDP + H(+) (RHEA:54996)
Comments:
- Involved in the biosynthesis of chondroitin and dermatan sulfate.
- The human chondroitin synthetase is a bifunctional glycosyltransferase, which also has the EC 2.4.1.175 activity required for the synthesis of the chondroitin sulfate disaccharide repeats.
- Similar chondroitin synthase 'copolymerases' can be found in Pasteurella multocida and Escherichia coli.
- There is also another human protein with apparently only the 3-beta-glucuronosyltransferase activity.
Cofactors recorded on its proteins: Mn(2+) (6), Co(2+) (5), Cd(2+) (4), a divalent metal cation (2), Mg(2+) (1)

Swiss-Prot proteins (9 in 6 organisms):
- Caenorhabditis elegans: sqv-5 (Q7Z1Z1), mig-22 (P45895)
- Escherichia coli: kfoC (Q8L0V4)
- Homo sapiens (Human): CHSY1 (Q86X52), CHSY3 (Q70JA7)
- Mus musculus (Mouse): Chsy1 (Q6ZQ11), Chsy3 (Q5DTK1)
- Pasteurella multocida: hyaD (Q7BLV3)
- Pasteurella multocida (strain Pm70): fcbD (Q9CMP0)
